Organism: Homo sapiens
EC: 3.1.4.4

## Function
May have a role in signal-induced cytoskeletal regulation and/or endocytosis (By similarity).

## Reactions catalysed
PA(16:0/16:0) => PE(16:0/16:0)

Enzyme or complex: Phospholipase D2 (PLD2, UniProt O14939)